# EFEMP1
Organism: Homo sapiens
Identifier: Q12805
Protein name: EGF-containing fibulin-like extracellular matrix protein 1

Regulation collected from pathway and interaction resources:
- ARAF (Serine/threonine-protein kinase A-Raf) acts on EFEMP1 [HPRD, PhosphoPoint, SPIKE; PMID 12620389, 16713569]
- RAF1 (RAF proto-oncogene serine/threonine-protein kinase) acts on EFEMP1 [HPRD, PhosphoPoint, SPIKE; PMID 12620389, 17145710]
- AR (Androgen receptor) regulates transcription of EFEMP1 [HTRIdb; PMID 20610535]
- GLI2 (Transcription activator GLI2) represses transcription of EFEMP1 [ARACNe-GTEx, TFactS, DoRothEA confidence A; PMID 14691458]
- Binding partners, no direction known: ATN1 [HPRD, SPIKE; PMID 16713569]; GFI1B [HPRD, SPIKE; PMID 16713569]; HOXA1 [HuRI, IntAct; PMID 21653829, 32296183]; MEOX2 [HINT, HuRI; PMID 25910212, 26871637]; RERE [HPRD, SPIKE; PMID 16713569]; SGTA [HINT, HPRD, HuRI, IntAct, SPIKE; PMID 25910212, 26871637, 16189514, 25416956, 31515488, 32296183, 16713569]; TRAF2 [HINT, HuRI, IntAct; PMID 25910212, 26871637, 25416956, 32296183]

Intercellular roles and location: ecm, extracellular, ligand, receptor, secreted, transmembrane